Pathway figure: Immune activation by mtDNA release through both intracellular and extracellular pathways
Paper: Cell-Free DNA and Mitochondria in Parkinson’s Disease. Małgorzata Wojtkowska, et al. Int J Mol Sci. 2025 Dec;26(23). PMC12692639, F4
Text mining of the figure suggests these Homo sapiens genes: TLR9, CGAS, IRF3, NLRP3

Caption: Immune activation by mtDNA release through both intracellular and extracellular pathways. TLR9 for sensing circulating (extracellular) mtDNA, and the NLRP3 inflammasome and the cGAS/STING pathway for sensing cytoplasmic (intracellular) mtDNA release. A host of downstream signaling pathways and cytokines are induced following activation of each of these distinct pathways (the details outlined in the text). Arrows up and down indicate up and down regulation. Created in BioRender. Ambrosius, F. (2025) https://biorender.com/eua44mm (accessed on 23 November 2025)
